Pathway figure: Schematic of the signaling pathways activated by the P2Y2R in endothelial cells that are thought to regulate vascular permeability
Paper: The P2Y2 Receptor Interacts with VE-Cadherin and VEGF Receptor-2 to Regulate Rac1 Activity in Endothelial Cells. Zhongji Liao, et al. J Biomed Sci Eng. 2014 Dec 1;7(14):1105-1121. PMC4314728, F9
Automatic matches of the figure's words to Homo sapiens gene names (unchecked): CDH5, GAA, VAV2, RAC1

Caption: A schematic of the signaling pathways activated by the P2Y2R in endothelial cells that are thought to regulate vascular permeability. After activation by ATP or UTP, P2Y2R migrates to the cell-cell adherens junctions and transiently associates with VEGFR-2 and VE-cadherin, which are phosphorylated via a Src-dependent pathway. The kinase Src also phosphorylates VE-cadherin-bound p120 catenin, and possibly β- and γ-catenins as well, to further disrupt the adherens junctions. p120 then associates with the GEF vav2, activating Rac1, which is likely to induce cytoskeletal rearrangements to further facilitate the passage of macromolecules or leukocytes through the endothelial intercellular space. Grey ovals represent the phosphorylation sites, catenins are represented by light blue ovals and heterotrimeric G protein subunits are represented by pink circles.
